Ligand: GLP2
Organism: Mus musculus

Receptors in cell-cell communication lists:
1. Glp2r (Glucagon-like peptide 2 receptor): listed by Yuzwa 2016